SynGO synapse annotation of Marcksl1
Organism: Rattus norvegicus
Type: Gene Ontology causal activity model
Rationale: In subcellular fractionation experiments of rat brain, MacMARCKS was enriched in soluble fractions (S3 and LS2), but also present in most membrane fractions, and in comparison to MARCKS also in the SV fraction (CPG-3) (Fig.5). In isolated synaptosomes, phosphorylation of MARCKS by PKC in response to stimulation by phorbol esters or depolarization-induced Ca2+-influx, induces a translocation of MARCKS from the membrane to the cytosol (Fig.4). In NGF-differentiated PC12 cells, MacMARCKS colocalizes with the presynaptic marker Synaptophysin (Fig. 3). Antibody: Affinity purified polyclonal antiserum against murine MacMARCKs. No KO-control.. Experimental description: Figure legend Fig. 4: PKC agonists or depolarization induce the phosphorylation of MacMARCKS in rat brain synaptosomes... Figure legend Fig. 5: Proteins from rat brain subcellular fractions were fractionated...

Annotated activities:
1. activity of Marcksl1 [cell fractionation, cell-based assay, immunodetection assay, qualitative western immunoblotting: PMID 8557647]
   occurs in: presynaptic cytosol (part of brain) [PMID 8557647]

Gene products: Marcksl1